A KEGG ortholog group

The ortholog described above: glucosyltransferase
KEGG ortholog K12998
Symbol: rgpE
EC: 2.4.1.-
